A pathway in Citrus sinensis.

Steps of the pathway (the order is not curated; it follows the arrows of the diagram):
1. Xanthine => 1-methylxanthine (catalysed by CisXMT1)
2. Xanthine => 3-methylxanthine (catalysed by CisXMT1)
3. 1-methylxanthine => Theophylline (catalysed by CisXMT1)
4. Theophylline => Caffeine (catalysed by CisXMT2)
5. 3-methylxanthine => Theophylline (catalysed by CisXMT1)

Small molecules: Xanthine, 1-methylxanthine, 3-methylxanthine, Caffeine, Theophylline

This is the pathway: Caffeine synthesis
Organism: Citrus sinensis. WikiPathways WP5589.
Classified as: classic metabolic pathway

Citrus sinensis caffeine synthesis pathway.

Convergent Biochemical Pathways for Xanthine Alkaloid Production in Plants Evolved from Ancestral Enzymes with Different Catalytic Properties
Convergent evolution of caffeine in plants by co-option of exapted ancestral enzymes

Literature for components:
- Xanthine: PMID 33662138, 27638206
- 1-methylxanthine: PMID 33662138, 27638206
- 3-methylxanthine: PMID 33662138, 27638206
- CisXMT2: PMID 33662138, 27638206
- Caffeine: PMID 33662138, 27638206, 23471406
- Theophylline: PMID 33662138, 27638206
- CisXMT1: PMID 33662138, 27638206
References:
- Wright GA et al. (2013) Caffeine in floral nectar enhances a pollinator's memory of reward. Science. PMID 23471406
- O'Donnell AJ et al. (2021) Convergent Biochemical Pathways for Xanthine Alkaloid Production in Plants Evolved from Ancestral Enzymes with Different Catalytic Properties. Mol Biol Evol. PMID 33662138
- Huang R et al. (2016) Convergent evolution of caffeine in plants by co-option of exapted ancestral enzymes. Proc Natl Acad Sci U S A. PMID 27638206